NKX2-2: pathway-derived functional interactions
Reactome functional interaction network. Organism: Homo sapiens.

- NKX2-2 is acted on by [expression control] CTBP2, SUZ12, TCF12.
- NKX2-2 is functionally linked, without direction, to [same reaction] MAFA, PAX6, PDX1, RFX6.